Organism: Toxoplasma gondii ME49
Source: Library of Apicomplexan Metabolic Pathways (LAMP)

Enzymes:
- NADPH-thioredoxin reductase; EC Number: 1.8.1.9; Gene id: TGME49_309730; Protein localisation: Cytosol; Localisation data source: Previous publication; GO annotation
- Bifunctional sulfate adenylyltransferase/adenylyl-sulfate kinase; EC Number: 2.7.7.4;2.7.1.25; Gene id: TGME49_282230
- Selenide, water dikinase; EC Number: 2.7.9.3; Gene id: TGME49_280560; Protein localisation: Mitochondrion; Localisation data source: Previous publication
- L-seryl-tRNA(Sec) selenium transferase; EC Number: 2.9.1.1; Gene id: Missing in annotation
- Selenocysteine lyase; EC Number: 4.4.1.16; Gene id: TGME49_216170
- Ser-tRNA ligase; EC Number: 6.1.1.11; Gene id: TGME49_251690; Protein localisation: Apicoplast; Localisation data source: Previous publication
- Ser-tRNA ligase; EC Number: 6.1.1.11; Gene id: TGME49_271625; Protein localisation: Apicoplast; Localisation data source: Apiloc
- Selenocysteine-specific elongation factor; EC Number: none; Gene id: TGME49_216960; Protein localisation: Plasma membrane; Localisation data source: Previous publication
- Soluble liver antigen (SLA/LP); EC Number: none; Gene id: TGME49_315170; Protein localisation: Nucleus; Localisation data source: Previous publication
- SECIS binding protein; EC Number: none; Gene id: Missing in annotation
- other listed genes: TGME49_121350
- SELQ; Gene id: TGME49_273770
- SELK; Gene id: TGME49_316600
- SELW; Gene id: Missing in annotation
- SELS; Gene id: TGME49_312640
- SELT; Gene id: Missing in annotation
- substrate Selenate, from Host

The pathway described above is: Selenocysteine metabolism

Selenocysteine (SEC; one letter abbreviation: U) is the 21st amino acid encoded by the UGA codon. This amino acid is rare, and when present in proteins, these are called selenoproteins. Selenocysteine is similar to cysteine and the sulphur residue is replaced by a selenium residue. Selenocysteine have lower pKa and higher reduction potential than cysteine providing the enzymes’ redox centres with increased catalytic efficiency [1]. As UGA is a stop codon, UGA coding Selenocysteine is identified with a stem-loop structure called SElenoCysteine Insertion sequence (SECIS). SECIS is present in the 3’ untranslated region of selenoprotein genes [2]. The four nucleotide AUGA segment of eukaryotic canonical SECIS element is previously considered invariant. In addition to it, noncanonical SECIS element with GGGA sequence was identified in Toxoplasma gondii and Neospora caninum. The analysis of EST sequences of T. gondii and N. caninum by Novoselov et al has suggested the presence of selenoprotein homologs of Sel S, Sel W, Sel T, Sel K and Sel Q in T. gondii and the first three in N. caninum [3]. Of these, Sel Q, Sel K and Sel S are identified in T. gondii gene models in ToxoDB. Although Sel T is not present in T. gondii gene models, it is present in N. caninum. The comparison of gene models in ToxoDB to the predicted protein sequences in [3] showed that these selenocysteine-specific UGA codons are either considered as stop codons (TGME49_116600, TGME49_073770, TGME49_112640) or as part of intron (NCLIV_041980) in gene models.
The four-nucleotide segment AUGA/GGGA of SECIS is important for the interaction with SECIS binding protein, SBP2, which is essential for the selenocysteine incorporation and translation of selenoprotein mRNAs [4, 5]. The SBP protein is not identified in either T. gondii or Plasmodium falciparum genomes. The UGA codon of selenocysteine is decoded by a specific elongation factor SelB in eubacteria and its mammalian homolog mSelB was also identified [6, 7]. SPB forms a complex with Selenocysteine-specific elongation factor and the SEC-specific tRNA and the interaction of this complex is essential for encoding UGA codon with selenocysteine [8]. Both tRNASEC and SEC-specific elongation factors are present in P. falciparum and T. gondii. Two other factors which regulate selenoprotein expression are soluble liver antigen (SLA) and SECp43. SLA has been demonstrated to be involved in interaction with tRNASEC [9] and selenophosphate synthase I (SPS1, also known as selenium, water dikinase) [10]. SECp43 interacts with all these factors including SLA and involved in regulation of cellular localisation of SLA and tRNASEC [9, 10]. SLA is present in genomes of Plasmodium species and T. gondii and Neospora caninum.
As selenoprotein biosynthesis is a metabolic capability present in both P. falciparum and T. gondii, Selenocysteine biosynthesis pathway is also present in MPMP. The enzymes which are involved in the catalysis of selenate to selenide are not identified in P. falciparum. The analysis of KEGG database suggested that most of the reactions are spontaneous and the two enzyme catalysed reactions involved in the conversion of slenate to 3’-phosphoadenylyl selenate are catalysed by the enzymatic activities of 2.7.7.4 and 2.7.1.25. These enzymes catalyse the conversion of sulfate to 3’-phosphoadenylyl sulfate and can also catalyse the above mentioned reactions. The ortholog of human bifunctional 2.7.7.4/2.7.1.25 enzyme is also present in T. gondii genome.
Genes annotated as tRNA-Sec in Toxoplasma gondii genome
Genes encoding selenoproteins present in the T. gondii genome
Sources of metabolites
